D-xylose 1-dehydrogenase
Rhea reaction RHEA:13861

Enzyme classification: EC 1.1.1.175, D-xylose 1-dehydrogenase; EC 1.1.1.359, aldose 1-dehydrogenase [NAD(P)(+)]
Equation: D-xylose + NAD(+) = D-xylono-1,5-lactone + NADH + H(+)
Left side:
- D-xylose [D-xylopyranose]: CHEBI:53455; formula C5H10O5, charge 0; SMILES OC1OC[C@@H](O)[C@H](O)[C@H]1O
- NAD(+) [NAD(1−)]: CHEBI:57540; formula C21H26N7O14P2, charge -1; SMILES NC(=O)c1ccc[n+]([C@@H]2O[C@H](COP(=O)([O-])OP(=O)([O-])OC[C@H]3O[C@@H](n4cnc5c(N)ncnc54)[C@H](O)[C@@H]3O)[C@@H](O)[C@H]2O)c1
Right side:
- D-xylono-1,5-lactone: CHEBI:15867; formula C5H8O5, charge 0; SMILES O=C1OC[C@@H](O)[C@H](O)[C@H]1O
- NADH [NADH(2−)]: CHEBI:57945; formula C21H27N7O14P2, charge -2; SMILES NC(=O)C1=CN([C@@H]2O[C@H](COP(=O)([O-])OP(=O)([O-])OC[C@H]3O[C@@H](n4cnc5c(N)ncnc54)[C@H](O)[C@@H]3O)[C@@H](O)[C@H]2O)C=CC1
- H(+) [hydron]: CHEBI:15378; formula H, charge 1; SMILES [H+]
Reaction SMILES (left to right): OC1OC[C@@H](O)[C@H](O)[C@H]1O.NC(=O)C1=CC=C[N+]([C@@H]2O[C@H](COP(=O)([O-])OP(=O)([O-])OC[C@H]3O[C@@H](N4C=NC5=C4N=CN=C5N)[C@H](O)[C@@H]3O)[C@@H](O)[C@H]2O)=C1>>O=C1OC[C@@H](O)[C@H](O)[C@H]1O.NC(=O)C1=CN([C@@H]2O[C@H](COP(=O)([O-])OP(=O)([O-])OC[C@H]3O[C@@H](N4C=NC5=C4N=CN=C5N)[C@H](O)[C@@H]3O)[C@@H](O)[C@H]2O)C=CC1.[H+]
Status: approved, chemically balanced.
Gene Ontology function: GO:0047838 D-xylose 1-dehydrogenase (NAD+) activity
Cross-references: MetaCyc D-XYLOSE-1-DEHYDROGENASE-RXN; KEGG R01429
Comment: Published in: Yamanaka, K., Gino, M. and Kaneda, R. A specific NAD-D-xylose dehydrogenase from Arthrobacter sp. Agric. Biol. Chem. 41 (1977) 1493–1499.
Specific form of: an aldopyranose + NAD(+) = aldono-1,5-lactone + NADH + H(+) (RHEA:15917)

Enzymes curated in Swiss-Prot (3 proteins, 3 organisms):
- Caulobacter vibrioides (strain ATCC 19089 / CIP 103742 / CB 15) (Caulobacter crescentus): xylB, D-xylose 1-dehydrogenase (Q9A9Z0; physiological direction left-to-right; experimental; PMID:22709678, PMID:25073011)
- Caulobacter vibrioides (strain NA1000 / CB15N) (Caulobacter crescentus): xylB, D-xylose 1-dehydrogenase (B8H1Z0; experimental; PMID:17172333)
- Paenarthrobacter nicotinovorans (Arthrobacter nicotinovorans): xdh, D-xylose dehydrogenase (Q8GAK6; experimental; PMID:23063486)

Literature: PMID:17172333, PMID:23063486
